# 4-aminobenzoate biosynthesis (PWY-6543)

Organism: Pseudomonas aeruginosa PAO1
Source: PAMDB

## Proteins
Para-aminobenzoate synthase component 1 (pabB, PA1758); Aminodeoxychorismate lyase (pabC, PA2964)

## Metabolites
Hydrogen ion; pyruvate; L-glutamate; 4-aminobenzoate; L-Glutamine; chorismate; 4-Amino-4-deoxychorismate